Reaction: O2 + Amplex Red <-> 2 H2O + Resorufin (SABIO-RK)

Trametes versicolor: laccase (EC 1.10.3.2). Source: A novel fluorimetric method for laccase activities measurement using Amplex Red as substrate (PMID 27837810).
  - Amplex Red + O2 => Resorufin + H2O; rate law Michaelis-Menten; pH 6.4, 25 °C; Km(Amplex Red) 7.688e-05 M, concentration(Amplex Red) 1e-06 to 5e-05 M, Vmax 2.605e-07 mol/s